# 4-Coumarate + H2O <=> 3-Hydroxy-3-(4-hydroxyphenyl)propanoate
KEGG reaction R13287

Equation
4-Coumarate + H2O <=> 3-Hydroxy-3-(4-hydroxyphenyl)propanoate

Compounds
- H2O (C00001, H2O)
- 4-Coumarate (C00811, C9H8O3)
- 3-Hydroxy-3-(4-hydroxyphenyl)propanoate (C22890, C9H10O4)

Enzymes
- 4-coumarate hydratase/lyase (EC 4.1.2.66)

Comment
- the first step of two-step reaction (see R13289, R13287+R13288)
